# MBP1 regulon

Organism: Saccharomyces cerevisiae S288c
Source: YEASTRACT+
Targets: 1068 genes: 435 with DNA binding evidence, 741 with expression evidence, 108 with both
Sign: positive means that the factor raises the gene's expression

Chip-on-chip (direct evidence; Simon 2001, PMID 11572776). Strain S288c. Condition: YPD medium; mid-log phase. Genes bound (31):
DUN1, MCD1, GIC2, RNR1, RAD51, SWI4, BEM2, YER189W, YRF1-2, CLB6, SKG6, SPO12, IRR1, ELO1, CDC6, SWE1, RBH2, RAD27, CDC45, EXG1, PDS5, SPT21, CLN1, PCL1, AGA1,
CDC21, YRF1-7, OPY2, CLB5, MCM2, YBR071W

Chip-on-chip (direct evidence; Simon 2001, PMID 11572776). Strain S288c. Genes bound (1):
TSL1

ChIP (direct evidence; Bean 2005, PMID 15965243). Strain S288c. Genes bound (3):
YOX1, CLN2, CLN3

Chip-on-chip (direct evidence; Workman 2006, PMID 16709784). Strain S288c. Genes bound (31):
HCM1, PDS1, MRX14, DIN7, YHP1, PPN1, RBA50, ICP55, YER079W, IGD1, CLB6, CLD1, SKG6, PEX28, IRR1, RAD27, ABF1, MRPL4, TSA1, SPT21, CLN1, GAS3, AGA1, OPY2, CLB5,
THI22, REG2, SMC3, JEM1, YDR524C-B, YER078W-A

ChIP (direct evidence; Ashe 2008, PMID 18160399). Strain S288c. Condition: YPD medium; mid-log phase. Genes bound (4):
RNR1, CDC21, CLN2, SVS1

ChIP (direct evidence; Ferrezuelo 2010, PMID 20573214). Strain S288c. Condition: YPD medium + alpha-factor. Genes bound (4):
SLD2, CDC45, STB1, ELG1

ChIP (direct evidence; Ferrezuelo 2010, PMID 20573214). Strain S288c. Condition: YPD medium; mid-log phase. Genes bound (4):
SLD2, CDC45, STB1, ELG1

ChIP (direct evidence; Harris 2013, PMID 23593391). Strain S288c. Genes positively regulated (1):
RNR1

ChIP (direct evidence; Dionne 2013, PMID 23690630). Strain S288c. Genes positively regulated (1):
TLC1

ChIP (direct evidence; Busnelli 2013, PMID 24084603). Strain S288c. Condition: Grown in synthetic medium containing 2% glucose, synchronized in G1-phase by α-factor treatment and released. . Genes bound (2):
CLN2, CLB5

ChIP (direct evidence; PMID 39285615). Strain W303-1a. Condition: SC medium (cell cycle). Genes bound (3):
RNR1, SRL3, CLN2

lacZ - wt vs mutant promoter sequence (direct evidence; Johnston 1995, PMID 7610042). Strain S288c. Condition: irradiation induced DNA damage. Genes positively regulated (1):
CDC9

EMSA (direct evidence; Schwob 1993, PMID 8319908). Strain S288c. Condition: in vitro. Genes bound (2):
CDC21, CLB5

DNA footprinting (direct evidence; Foster 1993, PMID 8497280). Strain S288c. Condition: synchronously growing cells (minimal medium). Genes positively regulated (1):
SWI4

Chip-on-chip (direct evidence; Iyer 2001, PMID 11206552). Strain S288c. Condition: alpha-factor treated cells. Genes bound (36):
MAL33, TVS1, DUN1, ERP3, HPR1, SLY1, DIN7, YEL074W, WBP1, PUP3, DSE1, YFL063W, CHS7, SKG6, RBH2, ASH1, APN1, RAD27, PTM1, CDC45, FPR4, SCJ1, YNL337W, EMW1, MET4,
RCL1, CDC21, WTM2, YPR076W, YPR078C, NCA2, EFB1, PIM1, HTA2, SNR63, SUP61

Chip-on-chip (direct evidence; Iyer 2001, PMID 11206552). Strain S288c. Condition: benomyl stress. Genes bound (36):
MAL33, TVS1, DUN1, ERP3, HPR1, SLY1, DIN7, YEL074W, WBP1, PUP3, DSE1, YFL063W, CHS7, SKG6, RBH2, ASH1, APN1, RAD27, PTM1, CDC45, FPR4, SCJ1, YNL337W, EMW1, MET4,
RCL1, CDC21, WTM2, YPR076W, YPR078C, NCA2, EFB1, PIM1, HTA2, SNR63, SUP61

Chip-on-chip (direct evidence; Iyer 2001, PMID 11206552). Strain S288c. Genes bound (83):
HCM1, RPL31A, PSA1, CDC7, MCD1, SUR2, APT2, YDR442W, GIN4, YDR543C, YDR544C, YRF1-1, RML2, PAU2, PRE1, RNR1, RAD51, YER097W, SWI4, LSM4, RSP5, YER189W, COS4, PMA1, BRP1,
CLB1, CLB6, CLD1, TOS2, PET54, COS6, YRF1-3, YHL049C, COS8, DSE2, PEX28, YHR217C, YHR218W, YHR219W, YIL177C, YJL225C, ELO1, SPE1, ABF1, APE1, RGT1, YLL067C, YLL066C, LCL2, RNH203,
EXG1, HMG2, YLR462W, YRF1-5, YML133C, COS3, SPT21, GAS3, SCW10, FKS3, YRF1-6, YNL338W, COS1, RFA2, WSC2, POP3, CAF120, POL1, HHT2, HHF2, NRM1, UFE1, WTM1, YRF1-7, MRL1,
VPS8, DFP1, UIP3, YBL111C, YBL109W, YBL108W, HTB2, YBL101W-B

Chip-on-chip (direct evidence; Lee 2002, PMID 12399584). Strain S288c. Condition: YPD medium; mid-log phase. Genes bound (173):
FLO9, MRC1, KAR4, YCR064C, BUD31, HCM1, HO, DUN1, ERP3, CDC7, ATP16, MCD1, MSH6, PDS1, MRX14, PCF11, IVY1, DIN7, PEX10, UTP4, YHP1, PPN1, RPL37B, PLM2, GIN4,
YDR509W, API2, SNA2, YDR526C, RBA50, HLR1, CIN8, ACA1, ARG56, RNR1, TDA2, VTC1, ICP55, YER079W, SBH1, PUP3, RAD51, SWI4, LSM4, RAD3, YFL012W, HXT10, IGD1, QCR6, CDC55,
RPL9A, CLB6, CLD1, ASN2, VSB1, BUB1, CRH1, OTU2, YHL012W, GIC1, CHS7, SKG6, PEX28, MTC6, SPO12, SPO16, EGD2, MDM31, NVJ1, POT1, IRR1, ELO1, CDC6, SWE1, MNN5,
ATG36, HSP150, RPA34, NCA3, RBH2, VPS55, LTV1, MRP8, RAD27, ABF1, YKL097C, CWP2, MDH1, HOT13, MLO50, CDC45, LCL2, ECM38, EXG1, HRI1, YLR366W, RPS22B, NAM2, AFG2, DIF1,
LSM3, MRPL4, GTR1, CUE4, TSL1, USA1, TSA1, YOX1, TVP18, PDS5, RPS16A, FDO1, PAH1, FPY1, SPT21, CIK1, CLN1, SCJ1, GAS3, COS1, EMW1, RFA2, TRF5, YNL296W, RFC3,
PCL1, GOR1, TOF1, ZWF1, YCK2, YNL089C, LRO1, NRM1, TIM23, RCF2, MVD1, AGA1, CYT1, CDC21, UFE1, SKI7, ENV9, SRL1, YOR248W, PLC1, MOT1, RPS9A, LCL1, MNN9, OPY2,
YPR076W, CLB5, GDH3, RFA1, SEN34, POL12, MCM2, HTA2, YBR051W, ALG14, YBR071W, SLM4, ECM33, SCP160, SMC3, JEM1, SDH9, SNR190, YGR109W-B, YGR109W-A, RDN5-6, YNCJ0012W, YNCG0042C

Chip-on-chip (direct evidence; Harbison 2004, PMID 15343339). Strain S288c. Condition: YPD medium; mid-log phase. Genes bound (132):
YBR190W, RPL21A, MRC1, YCR064C, HCM1, HO, DUN1, ERP3, CDC7, MCD1, MSH6, PDS1, MRX14, DIN7, YHP1, PPN1, RPL37B, PLM2, GIN4, YDR509W, YDR526C, YEL077C, SPO73, RNR1, TDA2,
VTC1, ICP55, YER079W, SBH1, PUP3, RAD51, SWI4, LSM4, DSE1, RSP5, HXT10, IGD1, CLB6, CLD1, VSB1, MRPS35, RNR4, BUB1, CRH1, TOS2, GIC1, DSE2, SKG6, PEX28, MTC6,
SPO12, EGD2, MDM31, NVJ1, IRR1, ELO1, CDC6, SWE1, MNN5, RPA34, NCA3, ASF1, RBH2, VPS55, NNR2, MCR1, MRP8, RAD27, ABF1, YKL097C, CWP2, HOT13, CDC45, LCL2, SEN2,
EXG1, TAL1, RPS22B, AFG2, MRPL4, CUE4, TSL1, TSA1, YOX1, GLO1, YML003W, PDS5, FDO1, PAH1, SPT21, CLN1, GAS3, YMR304C-A, SCW10, FKS3, CLA4, PCL1, GOR1, TOF1, YCK2,
TPM1, NIS1, NRM1, RCF2, AGA1, CDC21, UFE1, ENV9, SRL1, YOR248W, RPL7B, MOT1, RPS9A, LCL1, OPY2, CLB5, GDH3, RFA1, SEN34, MCM2, HTA2, HTB2, ALG14, YBR071W, SLM4,
ECM33, SCP160, SMC3, JEM1, SDH9, YGR109W-B, YGR109W-A

Chip-on-chip (direct evidence; Harbison 2004, PMID 15343339). Strain S288c. Genes bound (96):
RIF1, YCR018C-A, MAK32, ENA1, RSM10, YDR048C, TVP23, DNF2, YDR094W, MKC7, TAF12, NUP42, GCD6, YDR220C, YDR222W, RNH202, SUR2, GIC2, HLR1, MNN1, SBH1, SHO1, SCS2, SMC1, OCH1,
PDR1, ERG4, ERG26, BUD9, PAC10, YGR079W, ERP5, SPO16, RTT107, YIL141W, AXL2, TIR3, YUR1, CAL4, POL32, OSM1, PTK1, YKL102C, HSL1, LAC1, CAP1, MSA2, FRE8, RPS0B, TUB4,
YLR297W, FKS1, SWC7, VAC14, YLR428C, SEN1, VPS71, ERV25, PLB2, YMR007W, MOT3, CTF18, SEC14, MRPL24, ROY1, ATR2, YMR306C-A, GAS1, EMW1, RFA2, PDR16, ALG9, MGS1, CHS1, POL1,
APJ1, HHT2, HHF2, TLG2, ESC8, MSA1, YOR342C, ACM1, CIN2, RAD53, RRD2, HST2, CIP1, KRE6, CSA1, DPB2, POL12, DSF2, YPR158C-D, YPR158C-C, YDR210C-D

ChIP-exo (direct evidence; Rossi 2021, PMID 33692541). Strain BY4741. Condition: YPD medium, 25.C. Genes bound (142):
TEF2, MCM7, KCC4, BUD31, DUN1, GET3, PSA1, ERP3, CDC7, GAL3, SNQ2, NRG1, RAD55, SED1, SND1, DIN7, AKR1, GIC2, TFB1, YHP1, PPN1, RPL37B, PLM2, GIN4, GNP1,
SMT3, API2, SNA2, HLR1, FRD1, GLY1, IES6, ARB1, PHM8, RNR1, RAD51, SWI4, ACT1, VRG4, HSF1, AFT1, OCH1, PDR1, ERG4, BRP1, SNU71, KSS1, BUD9, PAC10, YGR079W,
CLB6, CRH1, SCW4, SKG6, PEX28, MTC6, SPO12, CCT2, SIM1, RGI2, VHR1, CDC6, SWE1, CIS3, NCA3, ASF1, AVT1, RPS4A, MNN4, PTK1, RAD27, YKL102C, HSL1, YKL097C, CWP2,
PRY2, YKR041W, UTH1, YEH1, SPT8, CCW12, HOG1, RSO55, ECM38, EXG1, FKS1, TAL1, ILV5, DIF1, CAR2, PHO84, PLB2, YMR007W, BUD22, NAT4, MOT3, PDS5, YMR122C, NCW1, GID8,
RPS16A, FDO1, SPT21, CLN1, FKS3, GAS1, EMW1, RFA2, TRF5, CLA4, PCL1, PDR16, ELA1, LRO1, NRM1, TLG2, ESC8, ENV9, SRL1, YOR342C, CLN2, MOT1, LCL1, OPY2, YPR078C,
TEF1, CLB2, CLB5, KRE6, SSA1, EFB1, YBL029C-A, DSF2, ALG14, YBR071W, SLM4, ECM33, PRY1, PRY3, YDR524C-B, YIR018C-A, RDT1

GFP - wt vs TF mutant (indirect evidence; Walsh 2002, PMID 12172964). Strain FF18984. Condition: Cells grown in minimal medium in the presence of 0.005% MMS for 18 h. Genes negatively regulated (1):
RAD54

GFP - wt vs TF mutant (indirect evidence; Walsh 2002, PMID 12172964). Strain FF18984. Condition: Cells grown in minimal medium in the presence (0.005%) or absence of MMS for 18 h. Genes positively regulated (1):
RNR2

 (Pizzagalli 1992, PMID 1563043). Strain S288c. Genes regulated, sign not stated (1):
POL1

Northern blot - wt vs TF mutant (indirect evidence; Raithatha 2005, PMID 15654101). Strain S288c. Condition: time course during meiosis. Genes positively regulated (2):
RNR1, CDC21

Northern blot - wt vs TF mutant (indirect evidence; Raithatha 2005, PMID 15654101). Strain S288c. Condition: time course during meiosis; Δclb6 background. Genes positively regulated (1):
CLB5

Northern blot - wt vs TF mutant (indirect evidence; Bean 2005, PMID 15965243). Strain S288c. Condition: Expression along cell cycle. Genes positively regulated (10):
HCM1, PCL2, RNR1, PUP3, SIM1, CDC6, RAD27, CDC45, CDC21, HTA2

Microarray analysis - wt vs TF mutant (indirect evidence; Bean 2005, PMID 15965243). Strain S288c. Genes regulated, sign not stated (5):
DUN1, ERP3, ELO1, EXG1, CLB5

Northern blot - wt vs TF mutant (indirect evidence; Bean 2005, PMID 15965243). Strain S288c. Condition: Expression along cell cycle. Genes negatively regulated (6):
PLM2, MSB2, CWP1, TOS4, SPT21, CLB2

 (Dirick 1992, PMID 1608451). Strain S288c. Genes regulated, sign not stated (1):
CDC21

 (Verma 1991, PMID 1871128). Strain S288c. Genes regulated, sign not stated (2):
CDC6, CDC21

RT-PCR - wt vs TF mutant (indirect evidence; Lotito 2009, PMID 19094980). Strain S288c. Condition: Control - 0.05% dimethyl sulfoxide. Genes negatively regulated (2):
RNR1, POL30

RT-PCR - wt vs TF mutant (indirect evidence; Lotito 2009, PMID 19094980). Strain S288c. Condition: 5mM camptothecin 5h. Genes negatively regulated (1):
RNR4

MBP1 (indirect evidence; Denby 2012, PMID 22355134). Strain S288c. Condition: Normoxia. Genes negatively regulated (1):
MBP1

Luciferase - wt vs TF mutant (indirect evidence; Tennen 2013, PMID 23261051). Strain S288c. Condition: Grown to mid-exponential phase (OD600 = 0.4) in synthetic medium lacking leucine (−LEU). Genes positively regulated (1):
MSH2

RT-PCR - wt vs TF mutant (indirect evidence; Bernard 2015, PMID 26649943). Strain S288c. Condition: Glucose starvation. Genes positively regulated (5):
ATG9, ATG1, ATG7, ATG32, ATG8

 (Johnston 1987, PMID 3299263). Strain S288c. Genes regulated, sign not stated (1):
POL1

Beta-gal - wt vs TF mutant (indirect evidence; PMID 39285615). Strain W303-1a. Condition: SC medium (cell cycle). Genes positively regulated (1):
SRL3

 (Koch 1993, PMID 8372350). Strain S288c. Genes regulated, sign not stated (2):
CDC21, CLB5

Microarray analysis - wt vs TF overexpression (indirect evidence; Chua 2006, PMID 16880382). Condition: Cells grown in selective medium supplemented with 2% raffinose before induction with 2% galactose for 3 h. Genes negatively regulated (156):
YBR090C, AMN1, TOS1, CHA1, YCL002C, RRP43, LRG1, HO, GCS1, UGA3, PSA1, KNH1, SNF11, TMN2, MTQ2, SWI5, ADR1, HTB1, HTA1, YDR249C, GIC2, YSP2, YRA1, APT2, YHP1,
YEL073C, DLD3, PRB1, IES6, URA3, GTT3, PMI40, FMP52, FIR1, MET6, DSE1, OXA1, YER158C, QCR6, RMR1, SAP4, YGK1, SCW11, ALK1, MSB2, BUD9, ASK10, MTR3, ADE3, TOS2,
BIO2, EPT1, REC104, SMN1, AIM20, RRT14, YIL102C, SQT1, DCG1, RFA3, INO1, MRS3, CAL4, CYC1, MIR1, BUD4, NNF1, ASH1, FAS1, YKL107W, CWP2, MMP1, RNP1, YLL032C, MLO50,
CCW12, USB1, SAM1, ADY4, CTS1, EXG1, TAL1, BDF1, INA1, DIF1, CUE4, ERV41, HUG1, SUR7, PRP39, AIM34, PLB2, ERB1, CIN4, ECM5, CLN1, CUS1, FAA4, RCE1, TDA1,
GOT1, FET4, EGT2, RFA2, PCL1, MGS1, SPS18, PSY2, WHI3, IPI3, IBD2, ALF1, SPC98, DBP2, MIC27, NIS1, GCD10, POR1, YIP3, HHT2, ACC1, DSE4, IZH4, PKH2, GPM3,
PTC5, OST2, DCI1, SRL1, PNT1, SFG1, FRE5, FEX1, FEX2, CIN2, SVS1, MOT1, SUR1, COG4, ISR1, CLB2, PMT2, RFA1, MST28, TOD6, ACH1, HTA2, HTB2, MNN2, CDS1,
CHS2, ORC2, RFC5, GWT1, IRC8, SDH9

Microarray analysis - wt vs TF overexpression (indirect evidence; Chua 2006, PMID 16880382). Condition: Cells grown in selective medium supplemented with 2% raffinose before induction with 2% galactose for 3 h. Genes positively regulated (222):
PHO3, TEF2, AGP2, RTC2, SSE2, GPX2, POP4, SUL1, MAL32, KAR4, KTA1, FUS1, PGK1, POL4, HSP30, AHC2, YCR102C, COS7, CDC13, NOP6, NRP1, COP1, PPH21, YDL124W, TMA17,
MBP1, MRP10, MTF2, GPM2, NTH1, CPP3, ENA2, NRG1, TPS2, SED1, AFR1, HSP42, RVB1, HST4, YDR262W, MHR1, CNL1, GGA1, NKP1, IAT4, DIT1, TSA2, MFA1, HSP31, STL1,
SIT1, GLY1, UBC8, EDC2, YER079W, YER138W-A, SPI1, BUR6, DDI3, THI5, OTU1, MOB2, AGX1, HSP12, IGD1, GPG1, TOS8, AGA2, MPO1, UGA1, NQM1, ERG25, ROM1, DBF2, CLD1,
MEP1, BTN2, ECL1, YGR153W, RTS3, TDH3, AMA1, SOL4, HXT5, GRE3, YHR138C, TDA11, FMO1, ERG9, CRG1, PHO12, OM45, PRM5, YIR043C, ATG36, JJJ2, NCA3, YJL107C, YJR096W, CPA2,
DAL5, COS5, PIR3, MRPL31, CMC1, APE1, MDM35, MAE1, PLN1, KTR2, SRL3, HSP104, SSA2, COX17, SNF7, PDC1, YLR046C, LCL2, AHP1, APC2, PDC5, TIS11, NHA1, YLR159W, IDP2,
RFX1, TFS1, FRE1, HSP60, SMD2, PSY3, SST2, YLR460C, MSC1, NTE1, PRM6, VPS71, LFT1, YET2, UBX4, SDD2, ALD3, DDR48, GAD1, HOR7, PRM15, ADH6, SNO4, COS1, DDI2,
THI12, BXI1, RTC4, YGP1, CUZ1, YNL115C, AQR1, IDP3, SIS1, ATG3, LYS9, FRE7, SMF1, NDJ1, PHM7, SDH5, ARG1, DDR2, SGT2, HSP10, DDL1, STI1, IRC23, TMC1, GCY1,
THI80, SPP2, DCS2, PEX27, TOA1, AIM41, RBL2, YPK9, HAP5, SCP1, GDH1, FIT2, HSP82, REV3, ATG29, MLH3, BEM4, PRM4, PEP4, EEB1, YPL088W, IRC15, ATG11, ROX1, MEP3,
GPH1, CLN3, CYC3, CDC19, SSA1, EFB1, YAR068W, PRX1, MOH1, ECM13, PRE7, FUS3, FIG1, MUM2, NRG2, BAP2, HSP26, SIP4, ARG3, MPM1, TDH1, YLR035C-A

Microarray analysis - wt vs TF mutant (indirect evidence; Chua 2006, PMID 16880382). Condition: Cells grown in synthetic medium supplemented with 2% dextrose. Genes negatively regulated (179):
RAD16, MEC1, IRA1, YSW1, TBS1, TOS1, SSE2, ATG22, SRO9, HIS4, FUS1, SRD1, RHB1, PAT1, CDC39, SOR2, YDL177C, DUN1, SNQ2, RAD61, REG1, ENA2, ENA1, VBA4, ECM18,
YCF1, VHS1, NKP1, PDR15, ECM11, UGO1, SEC20, GPP2, RRT13, RSP5, YER138W-A, SNO3, ACT1, RPO41, FAR7, MDS3, SAE2, RAD54, RRT6, MRF1, HUL5, CWC23, PYC1, MEP1, MGA1,
GND2, YGR266W, BGL2, MSL1, ANB1, CAP1, YKR015C, AQY2, GRC3, YLR046C, TIS11, RKM5, EST1, YEF3, SYM1, ACO1, FKS1, MTF1, SKO1, HXT17, PDR5, ISN1, SRL1, NDD1, NUD1,
FIT3, FRE5, YOR385W, YOR389W, FEX1, HSP33, ERR1, PAU22, ERR2, HSP32, FEX2, SAM3, KAR9, PLC1, ACM1, YPL264C, FUM1, YPL257W, VIK1, GAL4, RBD2, IQG1, CIN2, HSP82, USV1,
PCL8, THI6, LEA1, YIG1, MIY2, NAB3, GUP2, POS5, MF(ALPHA)1, TCO89, TRE1, NIP100, MRPL40, COX10, OYE3, MEX67, ATG29, SET6, MLH3, SVS1, AIM44, TGS1, PEP4, RRD2, KAP120,
MEI5, MRP51, GDE1, FMP30, MSY1, NOG1, SSU1, RLM1, YDC1, SEC16, GCR1, YTA6, SUR1, LCL1, VPS16, SUV3, SMA1, RAD1, ULP1, VTC3, IRC15, SWI1, HST2, TFC8, AEP3,
ULA1, HAT1, CIT3, PDH1, YPR003C, ATH1, YPR027C, CSR2, HTS1, VMA13, RPL43A, ASA1, SUA7, MEP3, ORC4, MRP2, NUT2, CSA1, DPB2, AOS1, SEC23, YAT1, YAR068W, UBP13, KIP1,
LAA2, EDS1, CHS2, QDR3

Microarray analysis - wt vs TF mutant (indirect evidence; Chua 2006, PMID 16880382). Condition: Cells grown in synthetic medium supplemented with 2% dextrose. Genes positively regulated (93):
ICL1, ZRT1, SRM1, BUD32, RRF1, PTC7, WSS1, CHS7, FLX1, PFD1, YJR098C, MGM101, DAN1, GCN3, MRPL20, COX19, MMM1, GAT3, YKE2, ATG38, RED1, REH1, BLS1, TDA5, YML082W,
HUG1, CAT2, UBC7, YET2, NPL6, ATG16, VTI1, SCJ1, UBP8, MRPL44, TAF9, COX7, TRM732, LIP1, PCL1, CAF40, VPS75, ELA1, MLS1, APJ1, MTQ1, OCA2, CPR8, HUB1, PET494,
PDR18, ZPS1, RRP40, TPT1, COQ3, RFC4, GPM3, NGL1, RCL1, COQ10, PET127, UFE1, RTS2, TFC7, YOR111W, AZF1, TRS33, YOR131C, SWT1, LCB4, DCS2, MED4, MPC54, SYC1, IES4,
TOA1, AIM41, RFC1, ODC2, ISU2, ENV9, CLP1, TUM1, TMA16, HEM4, MUM3, SFG1, RLF2, RPS23B, TPO3, YBL029W, RRN10, UBX6

Microarray analysis - WT vs TF Deletion (indirect evidence; Reimand 2010, PMID 20385592). Strain BY4741; S288C; R1158. Condition: Standard YPD conditions Dataset ewxtracted from The Longhorn Array Database (LAD). Transcription factor gene deletion. Genes negatively regulated (59):
YBR089W, YBR090C, DUN1, YDL011C, ATP16, MCD1, DIN7, RNR1, RAD51, YER158C, MON1, CLB6, FHN1, GPC1, YCH1, CHS7, SKG6, YHR173C, YIR042C, ELO1, YJL119C, YJL118W, RAD27, MIF2, PRI2,
GMH1, YLR030W, YLR031W, YLR041W, NFG1, EMA19, CDC45, YLR111W, YLR156W, YLR159W, YLR161W, YLR230W, YLR297W, YLR326W, SPO20, RCH1, RFA2, WSC2, YNL046W, YIP3, YNL043C, NRM1, INO4, ESC8, YOR024W,
YOR248W, SVS1, HHO1, CIP1, DSS4, RFA1, ALG14, YBR071W, ECM8

Microarray analysis - WT vs TF Deletion (indirect evidence; Reimand 2010, PMID 20385592). Strain BY4741; S288C; R1158. Condition: Standard YPD conditions Dataset ewxtracted from The Longhorn Array Database (LAD). Transcription factor gene deletion. Genes positively regulated (60):
PRD1, NFS1, NAT1, ARP2, SIT1, SMB1, PCL6, DSE1, YFL068W, AFT1, YRF1-3, ARG4, YHR219W, UBP7, BAT2, SAC1, AAN1, ADE16, ALT1, CPR6, YLR217W, MAG2, ERO1, PLB2, YMR027W,
MSN2, FET3, ALD3, HSC82, GYL1, DML1, SKY1, ERG8, YRF1-6, SRP1, POL1, MKS1, YDJ1, DBP6, YNR042W, HOL1, MDH2, MCH4, MDM20, STI1, WHI2, FRT1, MSC6, MRS6, YRF1-7,
HSP82, CDC60, GIP3, GCR1, ALD6, SWI1, SDD4, SEC8, YBL077W, PIN4

Systematic name: YDL056W
Product: transcription factor MBP1
